Ortholog: REST corepressor 2/3
KEGG ortholog K26242
Symbol: RCOR2_3

## Functional classification
KEGG Orthology (KO) > Brite Hierarchies > Protein families: genetic information processing > Chromosome and associated proteins
Chromosome and associated proteins > Eukaryotic type > Histone modification proteins > HDAC complexes > REST complex

## Genes in model organisms
Homo sapiens (human): RCOR2, RCOR3
Mus musculus (house mouse): Rcor2, Rcor3
Drosophila melanogaster (fruit fly): CoRest
Caenorhabditis elegans (nematode): spr-1
Rattus norvegicus (rat): Rcor2-ps1, Rcor2, Rcor3
Danio rerio (zebrafish): rcor2, rcor3

## Cross-references
GO: 0003714

## References
Yang P et al. RCOR2 is a subunit of the LSD1 complex that regulates ESC property and substitutes for SOX2 in reprogramming somatic cells to pluripotency. Stem Cells 29:791-801 (2011) PMID:21433225
Upadhyay G et al. Antagonistic actions of Rcor proteins regulate LSD1 activity and cellular differentiation. Proc Natl Acad Sci U S A 111:8071-6 (2014) PMID:24843136
